Left side:
- [sulfur-carrier protein]-C-terminal Gly-Gly-L-Cys: GENERIC:19923; reactive part C-terminal Gly-Gly-L-Cys residue (CHEBI:232389)
- H2O [water]: CHEBI:15377; formula H2O, charge 0; SMILES O
Right side:
- [sulfur-carrier protein]-C-terminal Gly-Gly: GENERIC:19904; reactive part C-terminal Gly-Gly residue (CHEBI:90778)
- L-cysteine [L-cysteine zwitterion]: CHEBI:35235; formula C3H7NO2S, charge 0; SMILES [NH3+][C@@H](CS)C(=O)[O-]
Reaction SMILES (left to right): *NCC(=O)NCC(=O)N[C@@H](CS)C(=O)[O-].[H]O[H]>>*NCC(=O)NCC(=O)[O-].[NH3+][C@@H](CS)C(=O)[O-]
Status: approved, chemically balanced.

Literature: PMID:39311576

These participants make up RHEA:82535: [sulfur-carrier protein]-C-terminal Gly-Gly-L-Cys + H2O = [sulfur-carrier protein]-C-terminal Gly-Gly + L-cysteine
